heat-stable enterotoxin STb/STII
KEGG ortholog K16884
Symbol: stb

## Modules
- ETEC pathogenicity signature, heat-labile and heat-stable enterotoxins (M00576)
